Aminobiphenyl Compounds
Cricetinae, Comparative Toxicogenomics Database, MeSH D000611

Aminobiphenyl Compounds results in increased expression of mRNA:
- DDIT3 (PMID 19013231)
